19 reactions in ModelSEED biochemistry, ordered through shared intermediates.

1. rxn05065 | 2,7,4'-trihydroxyisoflavanone hydro-lyase (daidzein-forming) | 2,7,4'-Trihydroxyisoflavanone => H2O + H+ + Daidzein | EC 4.2.1.105
2. rxn04458 | formononetin,NADPH:oxygen oxidoreductase (2'-hydroxylating) | NADPH + O2 + H+ + Daidzein => H2O + NADP + 2'-Hydroxydaidzein | EC 1.14.13.89
3. rxn45015 | unnamed reaction | NADP + (3R)-3-(2,4-dihydroxyphenyl)-3,4-dihydro-2H-1-benzopyran-4,7-diol <=> NADPH + H+ + 2'-Hydroxydihydrodaidzein | dG'0 2.1 +/- 0.4 kcal/mol (eQuilibrator)
4. rxn02784 | 2'-hydroxy-2,3-dihydrodaidzein:NADP+ 2-oxidoreductase | NADP + 2'-Hydroxydihydrodaidzein <=> NADPH + 2 H+ + 2'-Hydroxydaidzein | EC 1.3.1.51
5. rxn46073 | unnamed reaction | (3R)-3-(2,4-dihydroxyphenyl)-3,4-dihydro-2H-1-benzopyran-4,7-diol => H2O + (6aR,11aR)-3,9-Dihydroxypterocarpan
6. rxn02470 | (6aR,11aR)-3,9-dihydroxypterocarpan,NADPH:oxygen oxidoreductase (6a-hydroxylating) | NADPH + O2 + H+ + (6aR,11aR)-3,9-Dihydroxypterocarpan => H2O + NADP + (-)-Glycinol | EC 1.14.13.28
7. rxn05032 | dimethylallyl-diphosphate:(6aS,11aS)-3,6a,9-trihydroxypterocarpan dimethylallyltransferase | DMAPP + (-)-Glycinol => PPi + Glyceocarpin | EC 2.5.1.36
8. rxn04974 | 2-dimethylallyl-(6aS,11aS)-3,6a,9-trihydroxypterocarpan,NADPH:oxygen oxidoreductase (cyclizing) | NADPH + O2 + H+ + Glyceocarpin => 2 H2O + NADP + (-)-Glyceollin II | EC 1.14.13.85
9. rxn04975 | 2-dimethylallyl-(6aS,11aS)-3,6a,9-trihydroxypterocarpan,NADPH:oxygen oxidoreductase (cyclizing) | NADPH + O2 + H+ + Glyceocarpin => 2 H2O + NADP + Glyceollin III | EC 1.14.13.85
10. rxn04976 | 4-dimethylallyl-(6aS,11aS)-3,6a,9-trihydroxypterocarpan,NADPH:oxygen oxidoreductase (cyclizing) | NADPH + O2 + H+ + 4-Dimethylallylglycinol => 2 H2O + NADP + Glyceollin | EC 1.14.13.85
11. rxn05033 | dimethylallyl-diphosphate:(6aS,11aS)-3,6a,9-trihydroxypterocarpan dimethylallyltransferase | DMAPP + (-)-Glycinol => PPi + 4-Dimethylallylglycinol | EC 2.5.1.36
12. rxn44520 | unnamed reaction | O2 + 4-Dimethylallylglycinol + Reduced flavin <=> 2 H2O + H+ + Glyceollin + Flavin | EC 1.14.14.135
13. rxn07542 | (6aR,11aR)-3,9-dihydroxypterocarpan:NADP+ 2'-oxidoreductase | NADPH + H+ + 2'-Hydroxydihydrodaidzein => H2O + NADP + (6aR,11aR)-3,9-Dihydroxypterocarpan | EC 1.1.1.246
14. rxn24048 | RXN-5111.c | DMAPP + (6aR,11aR)-3,9-Dihydroxypterocarpan => PPi + Phaseollidin
15. rxn24052 | RXN-5112.c | NADPH + O2 + H+ + Phaseollidin => 2 H2O + NADP + Phaseolin
16. rxn42651 | unnamed reaction | O2 + (6aR,11aR)-3,9-Dihydroxypterocarpan + Reduced flavin <=> H2O + H+ + (-)-Glycinol + Flavin | EC 1.14.14.93
17. rxn43745 | unnamed reaction | O2 + Daidzein + Reduced flavin <=> H2O + Flavin
18. rxn45835 | unnamed reaction | O2 + Glyceocarpin + Reduced flavin <=> 2 H2O + H+ + (-)-Glyceollin II + Flavin
19. rxn48040 | unnamed reaction | O2 + Glyceocarpin + Reduced flavin <=> 2 H2O + H+ + Glyceollin III + Flavin

These steps belong to the MetaCyc pathway superpathway of pterocarpan biosynthesis (via daidzein).
Classes: Isoflavonoid Phytoalexin Biosynthesis; Isoflavonoid Biosynthesis; Phytoalexin Biosynthesis; Flavonoid Biosynthesis; Phenylpropanoid Derivative Biosynthesis; Secondary Metabolite Biosynthesis
Contains: (-)-glycinol biosynthesis; glyceollin biosynthesis; phaseollin biosynthesis